Summary of mammalian Sia metabolism and the Neu5Ac-activated signaling pathway in cardiomyocyte
Sialic acid metabolism as a potential therapeutic target of atherosclerosis. Chao Zhang, et al. Lipids Health Dis. 2019;18:173. PMC6745061, F1

The summary of mammalian Sia metabolism and the Neu5Ac-activated signaling pathway in cardiomyocyte. Legend: In eukaryotic cells, Neu5Ac is synthesized in cytoplasm and transferred to nucleus for cytosine 5′-monophosphate (CMP)-Neu5Ac synthesis by CMP-Neu5Ac activating acid. Then, it is transmitted to Golgi apparatus to form glycoconjugates by ST, which is subsequently secreted or delivered to cell surface. N-Acetyl-Neuraminic Acid (Neu5Ac) as a signaling molecule to trigger myocardial injury via activation of Rho/ROCK-JNK/ERK signaling pathway in acute myocardial infarction
